Activated, LXR leads to Reduced, PPARalpha
Key event relationship 1559, AOP-Wiki
Upstream event: Activated, LXR
Downstream event: Reduced, PPARalpha

Part of:
- NFE2/Nrf2 repression to steatosis (AOP 232)